Drug group: Osmotic laxative
KEGG drug group DG01767

Class
  Gastrointestinal agent
  DG01770  Laxative

Members
  D01446  Magnesium carbonate (JP17/USP)  <JP>
  D01167  Magnesium oxide (JP17/USP)  <JP>
  D01108  Magnesium sulfate (USP); Magnesium sulfate hydrate (JP17)  <JP/US>
  D00352  Lactulose (JP17/USP/INN)  <JP/US>
  Lactitol
  D08266  Lactitol (NF/INN)  <US>
  D02039  Lactitol hydrate (JAN)  <JP>
  Sodium sulfate
  D01732  Anhydous sodium sulfate (JP17); Sodium sulfate, dried (JAN)
  D05877  Sodium sulfate (USP); Sodium sulfate hydrate (JP17)
  D01721  Pentaerythritol tetranitrate (JAN); Pentaerithrityl tetranitrate (INN)
  Macrogol
  D03370  Polyethylene glycol 3350 (USP); Polyethylene glycol (NF); Polyethylene oxide (NF)  <US>
  D06418  Macrogol ointment (JP17)  <JP>
  D06419  Macrogol 400 (JP17)  <JP>
  D06420  Macrogol 1500 (JP17)  <JP>
  D06421  Macrogol 4000 (JP17)  <JP>
  D06423  Macrogol 20000 (JP17)
  D01542  Polyoxyl 8 stearate (USAN); Macrogol ester (INN); Polyoxyl stearate (NF); Polyoxyl 40 stearate (JP17/NF)
  D06451  Lauromacrogol (JP17)
  D00062  Mannitol (USP); D-Mannitol (JP17)  <JP/US>
  Sodium phosphate
  D06389  Dibasic sodium phosphate hydrate (JP17)
  D05869  Sodium phosphate, dibasic (USP)
  D09000  Sodium phosphate, tribasic (NF)
  D00096  Sorbitol solution (USP); D-Sorbitol (JP17); Sorbitol (NF)  <JP/US>
  D03265  Magnesium citrate (JAN/USP)  <JP>
  D07108  Sodium tartrate (NF)
